Candidate Homo sapiens genes, from OCR of the figure and alias matching: ATF4, MTOR, UCP2, NLRP3

Caption: Irisin has pleiotropic effects, as it exerts multiple, diverse biological actions in different tissues and organ systems, meaning its effects are not limited to one specific function but span several physiological processes that impact metabolism, muscle function, fat storage, bone health, and brain activity. In particular, in skeletal muscle, irisin triggers the (MAPK)-PGC-1α pathway, thus improving oxidative phosphorylation and consequently mitochondrial respiration, together with an increase in GLUT4 translocation. At the same time, in cardiac tissue, GLUT4 translocation appears downstream of the activation of the PI3K/PKB/Akt pathway, with the final result of improving glucose uptake. In relationship to the liver, downstream, the PI3K trigger Akt/GSK3 is then activated, leading to gluconeogenesis reduction and the concomitant induction of glycogen synthesis. Altogether, with the stimulation of all the aforementioned pathways, irisin can promote sensitization to glucose in insulin-dependent tissue, like the heart, skeletal muscle, and the liver (pink lines). This adipo-myokine plays a crucial role in the hepatic metabolism, as AMPK phosphorylation exerts anti-inflammatory potential by decreasing NLRP3 inflammasome and NFKβ (green lines). Through AMPK phosphorylation, irisin also participates in autophagic-related mechanisms via mTOR inhibition promoting osteoblastogenesis by the parallel activation of Wtn/β catenin signaling. Furthermore, irisin is involved in osteogenesis involving ERK signaling via p38 MAPK, the same pathway mediating GLUT4 translocation in muscle tissue (blue lines). Irisin plays a crucial role not only in muscle–bone crosstalk but also acts on many other peripheral organs. Moreover, irisin shows antioxidant effects in the intestine and pancreas, as it can upregulate UCP2, reducing both oxidative stress and ER stress in intestinal cells, additionally increasing mitochondrial function and biogenesis (violet lines). Interestingly, irisin exerts a protective action on pancreatic β-cells to stimulate insulin synthesis and glucose-induced insulin secretion. Specifically, irisin can block the apoptotic effects induced by selective saturated fatty acids in β-cells via the Akt and Bcl-2 signaling pathway (red lines). Lastly, irisin acts as antihypertensive hormone, since it reduces blood pressure by activating the hypothalamic factor Nrf2, having a more selective effect on PVN nuclei for its antioxidant and anti-inflammatory action. Thus, this hormone cannot be simply identified for its single effects on specific organs, since its beneficial activity is provided by the synergistic combination of its action on multiple organs and systems
Paper: Irisin: A Multifaceted Hormone Bridging Exercise and Disease Pathophysiology. Ilaria Paoletti, et al. Int J Mol Sci. 2024 Dec;25(24). PMC11676223, F1
Pathway figure: Irisin: A Multifaceted Hormone Bridging Exercise and Disease Pathophysiology
